NTA1 (SGD:S000003823)
Organism: Saccharomyces cerevisiae S288C
Type: Gene Ontology causal activity model

Annotated activities:
- NTA1 acts in N-terminal protein amino acid modification [mutant phenotype: PMID 7744855]
- NTA1 acts in protein catabolic process [mutant phenotype: PMID 7744855]
- NTA1 has protein-N-terminal asparagine amidohydrolase activity [direct assay: PMID 7744855]
- NTA1 has protein-N-terminal glutamine amidohydrolase activity [mutant phenotype: PMID 7744855]
Other statements:
- NTA1 (located in mitochondrion) [high throughput direct assay: PMID 14562095]